Secondary metabolite biosynthesis in Penicillium decumbens

Class: Secondary metabolite biosynthesis

Member: Highly reducing polyketide synthase calA, gene calA, UniProt A0A1V6PAF7, EC 2.3.1.-
  Function: Highly reducing polyketide synthase; part of the gene cluster that mediates the biosynthesis of calbistrin A and related compounds. Calbistrin A is a secondary metabolite with an interesting structure that was recently found to have bioactivity against leukemia cells. It consists of two polyketides linked by an ester bond: a bicyclic decalin containing polyketide and a linear 12 carbon dioic acid structure (PubMed:30598828). The polyketide synthase calA is probably responsible for forming the decalin moiety. Because calA lacks a designated enoylreductase (ER) domain, the required activity is provided by the trans-enoyl reductase calK (PubMed:30598828). Following release from the PKS, calF then probably catalyzes the oxidation and the subsequent Diels Alder cycloisomerization that lead to the formation of the decalin moiety (Probable). The decalin polyketide backbone includes two C-methyl groups, at C7 and C11 in backbone, of which the C7 position is probably methylated by the methyltransferase domain of calA. A candidate for adding the methyl group at C11, if not done by CalA, is the cluster methyltransferase calH (Probable). Several additional tailoring enzymes within the cluster could be involved in the modification of the decalin polyketide product. Those include the 3 cytochrome P450 monooxygenases CalE, CalG and CalL, of which one might be responsible for the introduction of the extra hydroxyl group attached to the backbone of the decalin moiety, at position C9 in the backbone, that allows for attachment of the linear moiety (Probable). One tailoring enzyme activity that is expected to be involved in biosynthesis of calbistrin is an acyltransferase for connecting the two polyketide synthase products, and which could be performed by the cluster acyltransferase calJ (Probable). The enzyme responsible for the biosynthesis of the linear moiety, probably a second PKS, has not been identified yet (Probable).
  Evidence for the pathway: experimental (PMID:30598828)
Member: Cytochrome P450 monooxygenase calE, gene calE, UniProt A0A1V6PB34, EC 1.-.-.-
  Cofactors: heme
  Location: Membrane; Single-pass membrane protein
  Function: Cytochrome P450 monooxygenase; part of the gene cluster that mediates the biosynthesis of calbistrin A and related compounds. Calbistrin A is a secondary metabolite with an interesting structure that was recently found to have bioactivity against leukemia cells. It consists of two polyketides linked by an ester bond: a bicyclic decalin containing polyketide and a linear 12 carbon dioic acid structure (PubMed:30598828). The polyketide synthase calA is probably responsible for forming the decalin moiety. Because calA lacks a designated enoylreductase (ER) domain, the required activity is provided by the trans-enoyl reductase calK (PubMed:30598828). Following release from the PKS, calF then probably catalyzes the oxidation and the subsequent Diels Alder cycloisomerization that lead to the formation of the decalin moiety (Probable). The decalin polyketide backbone includes two C-methyl groups, at C7 and C11 in backbone, of which the C7 position is probably methylated by the methyltransferase domain of calA. A candidate for adding the methyl group at C11, if not done by CalA, is the cluster methyltransferase calH (Probable). Several additional tailoring enzymes within the cluster could be involved in the modification of the decalin polyketide product. Those include the 3 cytochrome P450 monooxygenases CalE, CalG and CalL, of which one might be responsible for the introduction of the extra hydroxyl group attached to the backbone of the decalin moiety, at position C9 in the backbone, that allows for attachment of the linear moiety (Probable). One tailoring enzyme activity that is expected to be involved in biosynthesis of calbistrin is an acyltransferase for connecting the two polyketide synthase products, and which could be performed by the cluster acyltransferase calJ (Probable). The enzyme responsible for the biosynthesis of the linear moiety, probably a second PKS, has not been identified yet (Probable).
  Evidence for the pathway: curator inference (PMID:30598828)
Member: Bifunctional decalin synthase calF, gene calF, UniProt A0A1V6PBT1, EC 1.1.3.-, 5.5.1.-
  Function: Bifunctional decaline synthase; part of the gene cluster that mediates the biosynthesis of calbistrin A and related compounds. Calbistrin A is a secondary metabolite with an interesting structure that was recently found to have bioactivity against leukemia cells. It consists of two polyketides linked by an ester bond: a bicyclic decalin containing polyketide and a linear 12 carbon dioic acid structure (PubMed:30598828). The polyketide synthase calA is probably responsible for forming the decalin moiety. Because calA lacks a designated enoylreductase (ER) domain, the required activity is provided by the trans-enoyl reductase calK (PubMed:30598828). Following release from the PKS, calF then probably catalyzes the oxidation and the subsequent Diels Alder cycloisomerization that lead to the formation of the decalin moiety (Probable). The decalin polyketide backbone includes two C-methyl groups, at C7 and C11 in backbone, of which the C7 position is probably methylated by the methyltransferase domain of calA. A candidate for adding the methyl group at C11, if not done by CalA, is the cluster methyltransferase calH (Probable). Several additional tailoring enzymes within the cluster could be involved in the modification of the decalin polyketide product. Those include the 3 cytochrome P450 monooxygenases CalE, CalG and CalL, of which one might be responsible for the introduction of the extra hydroxyl group attached to the backbone of the decalin moiety, at position C9 in the backbone, that allows for attachment of the linear moiety (Probable). One tailoring enzyme activity that is expected to be involved in biosynthesis of calbistrin is an acyltransferase for connecting the two polyketide synthase products, and which could be performed by the cluster acyltransferase calJ (Probable). The enzyme responsible for the biosynthesis of the linear moiety, probably a second PKS, has not been identified yet (Probable).
  Evidence for the pathway: curator inference (PMID:30598828)
Member: Methyltransferase calH, gene calH, UniProt A0A1V6PAA5, EC 2.1.1.-
  Function: Methyltransferase; part of the gene cluster that mediates the biosynthesis of calbistrin A and related compounds. Calbistrin A is a secondary metabolite with an interesting structure that was recently found to have bioactivity against leukemia cells. It consists of two polyketides linked by an ester bond: a bicyclic decalin containing polyketide and a linear 12 carbon dioic acid structure (PubMed:30598828). The polyketide synthase calA is probably responsible for forming the decalin moiety. Because calA lacks a designated enoylreductase (ER) domain, the required activity is provided by the trans-enoyl reductase calK (PubMed:30598828). Following release from the PKS, calF then probably catalyzes the oxidation and the subsequent Diels Alder cycloisomerization that lead to the formation of the decalin moiety (Probable). The decalin polyketide backbone includes two C-methyl groups, at C7 and C11 in backbone, of which the C7 position is probably methylated by the methyltransferase domain of calA. A candidate for adding the methyl group at C11, if not done by CalA, is the cluster methyltransferase calH (Probable). Several additional tailoring enzymes within the cluster could be involved in the modification of the decalin polyketide product. Those include the 3 cytochrome P450 monooxygenases CalE, CalG and CalL, of which one might be responsible for the introduction of the extra hydroxyl group attached to the backbone of the decalin moiety, at position C9 in the backbone, that allows for attachment of the linear moiety (Probable). One tailoring enzyme activity that is expected to be involved in biosynthesis of calbistrin is an acyltransferase for connecting the two polyketide synthase products, and which could be performed by the cluster acyltransferase calJ (Probable). The enzyme responsible for the biosynthesis of the linear moiety, probably a second PKS, has not been identified yet (Probable).
  Evidence for the pathway: curator inference (PMID:30598828)
Member: Oxidoreductase calI, gene calI, UniProt A0A1V6PAN1, EC 1.-.-.-
  Function: Oxidoreductase; part of the gene cluster that mediates the biosynthesis of calbistrin A and related compounds. Calbistrin A is a secondary metabolite with an interesting structure that was recently found to have bioactivity against leukemia cells. It consists of two polyketides linked by an ester bond: a bicyclic decalin containing polyketide and a linear 12 carbon dioic acid structure (PubMed:30598828). The polyketide synthase calA is probably responsible for forming the decalin moiety. Because calA lacks a designated enoylreductase (ER) domain, the required activity is provided by the trans-enoyl reductase calK (PubMed:30598828). Following release from the PKS, calF then probably catalyzes the oxidation and the subsequent Diels Alder cycloisomerization that lead to the formation of the decalin moiety (Probable). The decalin polyketide backbone includes two C-methyl groups, at C7 and C11 in backbone, of which the C7 position is probably methylated by the methyltransferase domain of calA. A candidate for adding the methyl group at C11, if not done by CalA, is the cluster methyltransferase calH (Probable). Several additional tailoring enzymes within the cluster could be involved in the modification of the decalin polyketide product. Those include the 3 cytochrome P450 monooxygenases CalE, CalG and CalL, of which one might be responsible for the introduction of the extra hydroxyl group attached to the backbone of the decalin moiety, at position C9 in the backbone, that allows for attachment of the linear moiety (Probable). One tailoring enzyme activity that is expected to be involved in biosynthesis of calbistrin is an acyltransferase for connecting the two polyketide synthase products, and which could be performed by the cluster acyltransferase calJ (Probable). The enzyme responsible for the biosynthesis of the linear moiety, probably a second PKS, has not been identified yet (Probable).
  Evidence for the pathway: curator inference (PMID:30598828)
Member: Acyltransferase calJ, gene calJ, UniProt P0CU81, EC 2.3.1.-
  Function: Acyltransferase; part of the gene cluster that mediates the biosynthesis of calbistrin A and related compounds. Calbistrin A is a secondary metabolite with an interesting structure that was recently found to have bioactivity against leukemia cells. It consists of two polyketides linked by an ester bond: a bicyclic decalin containing polyketide and a linear 12 carbon dioic acid structure (PubMed:30598828). The polyketide synthase calA is probably responsible for forming the decalin moiety. Because calA lacks a designated enoylreductase (ER) domain, the required activity is provided by the trans-enoyl reductase calK (PubMed:30598828). Following release from the PKS, calF then probably catalyzes the oxidation and the subsequent Diels Alder cycloisomerization that lead to the formation of the decalin moiety (Probable). The decalin polyketide backbone includes two C-methyl groups, at C7 and C11 in backbone, of which the C7 position is probably methylated by the methyltransferase domain of calA. A candidate for adding the methyl group at C11, if not done by CalA, is the cluster methyltransferase calH (Probable). Several additional tailoring enzymes within the cluster could be involved in the modification of the decalin polyketide product. Those include the 3 cytochrome P450 monooxygenases CalE, CalG and CalL, of which one might be responsible for the introduction of the extra hydroxyl group attached to the backbone of the decalin moiety, at position C9 in the backbone, that allows for attachment of the linear moiety (Probable). One tailoring enzyme activity that is expected to be involved in biosynthesis of calbistrin is an acyltransferase for connecting the two polyketide synthase products, and which could be performed by the cluster acyltransferase calJ (Probable). The enzyme responsible for the biosynthesis of the linear moiety, probably a second PKS, has not been identified yet (Probable).
  Evidence for the pathway: curator inference (PMID:30598828)
Member: Trans-enoyl reductase calK, gene calK, UniProt A0A1V6PAP3, EC 1.-.-.-
  Function: Trans-enoyl reductase; part of the gene cluster that mediates the biosynthesis of calbistrin A and related compounds. Calbistrin A is a secondary metabolite with an interesting structure that was recently found to have bioactivity against leukemia cells. It consists of two polyketides linked by an ester bond: a bicyclic decalin containing polyketide and a linear 12 carbon dioic acid structure (PubMed:30598828). The polyketide synthase calA is probably responsible for forming the decalin moiety. Because calA lacks a designated enoylreductase (ER) domain, the required activity is provided by the trans-enoyl reductase calK (PubMed:30598828). Following release from the PKS, calF then probably catalyzes the oxidation and the subsequent Diels Alder cycloisomerization that lead to the formation of the decalin moiety (Probable). The decalin polyketide backbone includes two C-methyl groups, at C7 and C11 in backbone, of which the C7 position is probably methylated by the methyltransferase domain of calA. A candidate for adding the methyl group at C11, if not done by CalA, is the cluster methyltransferase calH (Probable). Several additional tailoring enzymes within the cluster could be involved in the modification of the decalin polyketide product. Those include the 3 cytochrome P450 monooxygenases CalE, CalG and CalL, of which one might be responsible for the introduction of the extra hydroxyl group attached to the backbone of the decalin moiety, at position C9 in the backbone, that allows for attachment of the linear moiety (Probable). One tailoring enzyme activity that is expected to be involved in biosynthesis of calbistrin is an acyltransferase for connecting the two polyketide synthase products, and which could be performed by the cluster acyltransferase calJ (Probable). The enzyme responsible for the biosynthesis of the linear moiety, probably a second PKS, has not been identified yet (Probable).
  Evidence for the pathway: curator inference (PMID:30598828)
Member: Cytochrome P450 monooxygenase calL, gene calL, UniProt A0A1V6PBE7, EC 1.-.-.-
  Cofactors: heme
  Location: Membrane; Single-pass membrane protein
  Function: Cytochrome P450 monooxygenase; part of the gene cluster that mediates the biosynthesis of calbistrin A and related compounds. Calbistrin A is a secondary metabolite with an interesting structure that was recently found to have bioactivity against leukemia cells. It consists of two polyketides linked by an ester bond: a bicyclic decalin containing polyketide and a linear 12 carbon dioic acid structure (PubMed:30598828). The polyketide synthase calA is probably responsible for forming the decalin moiety. Because calA lacks a designated enoylreductase (ER) domain, the required activity is provided by the trans-enoyl reductase calK (PubMed:30598828). Following release from the PKS, calF then probably catalyzes the oxidation and the subsequent Diels Alder cycloisomerization that lead to the formation of the decalin moiety (Probable). The decalin polyketide backbone includes two C-methyl groups, at C7 and C11 in backbone, of which the C7 position is probably methylated by the methyltransferase domain of calA. A candidate for adding the methyl group at C11, if not done by CalA, is the cluster methyltransferase calH (Probable). Several additional tailoring enzymes within the cluster could be involved in the modification of the decalin polyketide product. Those include the 3 cytochrome P450 monooxygenases CalE, CalG and CalL, of which one might be responsible for the introduction of the extra hydroxyl group attached to the backbone of the decalin moiety, at position C9 in the backbone, that allows for attachment of the linear moiety (Probable). One tailoring enzyme activity that is expected to be involved in biosynthesis of calbistrin is an acyltransferase for connecting the two polyketide synthase products, and which could be performed by the cluster acyltransferase calJ (Probable). The enzyme responsible for the biosynthesis of the linear moiety, probably a second PKS, has not been identified yet (Probable).
  Evidence for the pathway: curator inference (PMID:30598828)
Member: Oxidoreductase calM, gene calM, UniProt P0CU82, EC 1.-.-.-
  Function: Oxidoreductase; part of the gene cluster that mediates the biosynthesis of calbistrin A and related compounds. Calbistrin A is a secondary metabolite with an interesting structure that was recently found to have bioactivity against leukemia cells. It consists of two polyketides linked by an ester bond: a bicyclic decalin containing polyketide and a linear 12 carbon dioic acid structure (PubMed:30598828). The polyketide synthase calA is probably responsible for forming the decalin moiety. Because calA lacks a designated enoylreductase (ER) domain, the required activity is provided by the trans-enoyl reductase calK (PubMed:30598828). Following release from the PKS, calF then probably catalyzes the oxidation and the subsequent Diels Alder cycloisomerization that lead to the formation of the decalin moiety (Probable). The decalin polyketide backbone includes two C-methyl groups, at C7 and C11 in backbone, of which the C7 position is probably methylated by the methyltransferase domain of calA. A candidate for adding the methyl group at C11, if not done by CalA, is the cluster methyltransferase calH (Probable). Several additional tailoring enzymes within the cluster could be involved in the modification of the decalin polyketide product. Those include the 3 cytochrome P450 monooxygenases CalE, CalG and CalL, of which one might be responsible for the introduction of the extra hydroxyl group attached to the backbone of the decalin moiety, at position C9 in the backbone, that allows for attachment of the linear moiety (Probable). One tailoring enzyme activity that is expected to be involved in biosynthesis of calbistrin is an acyltransferase for connecting the two polyketide synthase products, and which could be performed by the cluster acyltransferase calJ (Probable). The enzyme responsible for the biosynthesis of the linear moiety, probably a second PKS, has not been identified yet (Probable).
  Evidence for the pathway: curator inference (PMID:30598828)
